Pathway figure: The sensitizing effect of PME-1 to oxidative stress-induced cell death in GBM
Paper: PME-1 sensitizes glioblastoma cells to oxidative stress-induced cell death by attenuating PP2A-B55α-mediated inactivation of MAPKAPK2-RIPK1 signaling. Liesbeth Guffens, et al. Cell Death Discov. 2023;9:265. PMC10374899, F6
Possible Homo sapiens genes, matched automatically to the figure's text: MAPKAPK2, PPME1, CRK, MAPK14, MAPK1, AIMP2, GRAP2, AHSA1, POLDIP2, MAPK11, MAPK12, MAPK13, RIPK1, PPP2R2A

Caption: A Visual representation of oxidative stress-induced PP2A-B55α binding to PME-1 and subsequent PP2A-C demethylation and inactivation in the nucleus (created with BioRender.com). B Model of the PP2A-B55α-inactivating function of PME-1 that subsequently controls activation of the MAPKAPK2-RIPK1 pathway and induction of RIPK1-dependent cell death (necroptosis) (created with BioRender.com).
